RPL11B (SGD:S000003317)
GO-CAM causal activity model. Organism: Saccharomyces cerevisiae S288C.

Annotated activities:
- RPL11B acts in cytoplasmic translation [curator inference: PMID 11983894]
- RPL11B acts in ribosomal large subunit assembly [mutant phenotype: PMID 2277060]
- RPL11B has structural constituent of ribosome [curator inference: PMID 11983894]
Other statements:
- RPL11B (part of cytosolic large ribosomal subunit) [direct assay: PMID 11983894]